Data on one enzyme class from the literature (BRENDA) (part 1 of 4)
Reaction: pyridoxamine 5'-phosphate + H2O + O2 = pyridoxal 5'-phosphate + NH3 + H2O2
Reaction and mechanism in Oryctolagus cuniculus: pyridoxamine 5'-phosphate + H2O + O2 = pyridoxal 5'-phosphate + NH3 + H2O2 (enzyme is not stereospecific and catalyzes removal of either pro-R or pro-S hydrogen from 4-methylene of pyridoxamine 5' phosphate) [Bowers-Komro 1985]; pyridoxamine 5'-phosphate + H2O + O2 = pyridoxal 5'-phosphate + NH3 + H2O2 (kinetic mechanims via either a binary or a ternary complex mechanism, depending on nature of substrate, ternary complex mechanism with pyridoxamine 5'-phosphate) [Choi 1983]; pyridoxamine 5'-phosphate + H2O + O2 = pyridoxal 5'-phosphate + NH3 + H2O2 (reaction mechanism) [Kazarinoff 1973]; pyridoxine 5'-phosphate + O2 = pyridoxal 5'-phosphate + H2O2 (reaction mechanism) [Kazarinoff 1973]
Natural substrates and products in Oryctolagus cuniculus: pyridoxamine 5'-phosphate + FMN + H2O + 2 H+ -> pyridoxal 5'-phosphate + FMNH2 + NH3 [DePecol 1980]; pyridoxine 5'-phosphate + FMN -> pyridoxal 5'-phosphate + FMNH2 [DePecol 1980]; pyridoxamine 5'-phosphate + H2O + O2 -> pyridoxal 5'-phosphate + NH3 + H2O2 [Merrill 1978]; pyridoxine 5'-phosphate + O2 -> pyridoxal 5'-phosphate + H2O2 [Merrill 1978]; pyridoxamine 5'-phosphate + H2O + O2 -> pyridoxal 5'-phosphate + NH3 + H2O2 (in conjugation with pyridoxal kinase the enzyme is responsible for the formation of the coenzyme pyridoxal 5'-phosphate, from the B6 vitamers pyridoxine and pyridoxamine) [Merrill 1979]
Substrates and products in Oryctolagus cuniculus: pyridoxamine 5'-phosphate + H2O + O2 -> pyridoxal 5'-phosphate + NH3 + H2O2 [Merrill 1986, Bowers-Komro 1986, Choi 1981, Choi 1983, Wada 1961, Gregory III 1980, DePecol 1980, Horiike 1979a, Horiike 1979b, Guerrieri 1974, Kazarinoff 1974, Kazarinoff 1973, Merrill 1979, Merrill 1980]; pyridoxine 5'-phosphate + H2O + O2 -> pyridoxal 5'-phosphate + H2O2 [Merrill 1986, Choi 1983, Kazarinoff 1975, Merrill 1979]; pyridoxamine 5'-phosphate + H2O + O2 -> pyridoxal 5'-phosphate + NH3 + H2O2 (enzyme is not stereospecific, catalyzes equally well removal of either pro-R or pro-S-hydrogen from the 4-methylene of pyridoxamine 5'-phosphate) [Bowers-Komro 1985]; epsilon-pyridoxyllysine 5'-phosphate + H2O + O2 -> pyridoxal 5'-phosphate + lysine + H2O2 [Gregory III 1980]; N2-acetyl-N6-(5'-phosphopyridoxyl)-L-lysine + H2O + O2 -> pyridoxal 5'-phosphate + N2-acetyl-L-lysine + H2O2 [Gregory III 1980]; substrate synthesis and preparation, fluorescence labeling with N-(1-naphthyl-5-sulfonate)-ethylenediamine, and N-(9-acridyl)-ethylenediamine, overview [DePecol 1980]; N-(5'-phospho-4'-pyridoxyl)-N'-(1-naphthyl)ethylenediamine + H2O + O2 -> pyridoxal 5'-phosphate + N-(1-naphthyl)-ethylenediamine + H2O2 [DePecol 1980]; N-(5'-phospho-4'-pyridoxyl)-N'-(1-naphthyl-5-sulfonate)-ethylenediamine + H2O + O2 -> pyridoxal 5'-phosphate + N-(1-naphthyl-5-sulfonate)-ethylenediamine + H2O2 [DePecol 1980]; N-(5'-phospho-4'-pyridoxyl)-N'-(9-acridyl)ethylenediamine + H2O + O2 -> pyridoxal 5'-phosphate + N-(9-acridyl)ethylenediamine + H2O2 [DePecol 1980]; N-(5'-phospho-4'-pyridoxyl)-N'-(dansyl)ethylenediamine + H2O + O2 -> pyridoxal 5'-phosphate + N-(dansyl)ethylenediamine + H2O2 [DePecol 1980]; N-(5'-phospho-4'-pyridoxyl)-N'-(dansyl)pentylenediamine + H2O + O2 -> pyridoxal 5'-phosphate + N-(dansyl)pentylenediamine + H2O2 [DePecol 1980]; pyridoxamine 5'-phosphate + FMN + H2O + 2 H+ -> pyridoxal 5'-phosphate + FMNH2 + NH3 [Horiike 1979b]; pyridoxine 5'-phosphate + FMN -> pyridoxal 5'-phosphate + FMNH2 [Horiike 1979b]; 5'-phospho-pyridoxyl-2-aminobutyrate + H2O + O2 -> pyridoxal 5'-phosphate + 2-aminobutyrate + H2O2 (110% of activity with pyridoxamine 5'-phosphate) [Kazarinoff 1973]; 5'-phospho-pyridoxyl-3-alanine + H2O + O2 -> pyridoxal 5'-phosphate + alanine + H2O2 (85% of activity with pyridoxamine 5'-phosphate) [Kazarinoff 1973]; 5'-phospho-pyridoxyl-benzylamine + H2O + O2 -> pyridoxal 5'-phosphate + benzylamine + H2O2 (120% of activity with pyridoxamine 5'-phosphate) [Kazarinoff 1973]
Substrates and products in Oryctolagus cuniculus: 5'-phospho-pyridoxyl-D-2-aminobutyrate + H2O + O2 -> pyridoxal 5'-phosphate + D-2-aminobutyrate + H2O2 (120% of activity with pyridoxamine 5'-phosphate) [Kazarinoff 1973]; 5'-phospho-pyridoxyl-D-alanine + H2O + O2 -> pyridoxal 5'-phosphate + D-alanine + H2O2 (130% of activity with pyridoxamine 5'-phosphate) [Kazarinoff 1973]; 5'-phospho-pyridoxyl-D-leucine + H2O + O2 -> pyridoxal 5'-phosphate + D-leucine + H2O2 (120% of activity with pyridoxamine 5'-phosphate) [Kazarinoff 1973]; 5'-phospho-pyridoxyl-D-tyrosine + H2O + O2 -> pyridoxal 5'-phosphate + D-tyrosine + H2O2 (55% of activity with pyridoxamine 5'-phosphate) [Kazarinoff 1973]; 5'-phospho-pyridoxyl-glycine + H2O + O2 -> pyridoxal 5'-phosphate + glycine + H2O2 (110% of activity with pyridoxamine 5'-phosphate) [Kazarinoff 1973]; 5'-phospho-pyridoxyl-L-2-aminobutyrate + H2O + O2 -> pyridoxal 5'-phosphate + L-2-aminobutyrate + H2O2 [Kazarinoff 1973]; 5'-phospho-pyridoxyl-L-alanine + H2O + O2 -> pyridoxal 5'-phosphate + L-alanine + H2O2 (140% of activity with pyridoxamine 5'-phosphate) [Kazarinoff 1973]; 5'-phospho-pyridoxyl-L-leucine + H2O + O2 -> pyridoxal 5'-phosphate + L-leucine + H2O2 (86% of activity with pyridoxamine 5'-phosphate) [Kazarinoff 1973]; 5'-phospho-pyridoxyl-L-phenylalanine + H2O + O2 -> pyridoxal 5'-phosphate + L-phenylalanine + H2O2 (54% of activity with pyridoxamine 5'-phosphate) [Kazarinoff 1973]; 5'-phospho-pyridoxyl-L-serine + H2O + O2 -> pyridoxal 5'-phosphate + L-serine + H2O2 (39% of activity with pyridoxamine 5'-phosphate) [Kazarinoff 1973]; 5'-phospho-pyridoxyl-L-tryptophan + H2O + O2 -> pyridoxal 5'-phosphate + L-tryptophan + H2O2 (18% of activity with pyridoxamine 5'-phosphate) [Kazarinoff 1973]; 5'-phospho-pyridoxyl-L-tyrosine + H2O + O2 -> pyridoxal 5'-phosphate + L-tyrosine + H2O2 (57% of activity with pyridoxamine 5'-phosphate) [Kazarinoff 1973]; a 5'-phosphate moiety is absolutely required for activity, substrate specificities with various N-(phosphopyridoxyl)amines, overview, no activity with pyridoxamine, N-(pyridoxyl)-glycine, N-(pyridoxyl)-S-alanine, or N-(pyridoxyl)-L-tyrosine [Kazarinoff 1973]; N10-(5'-phosphopyridoxyl)-1,10-diaminodecane + H2O + O2 -> pyridoxal 5'-phosphate + 1,10-diaminodecane + H2O2 [Kazarinoff 1973, Kazarinoff 1975]; pyridoxine 5'-phosphate + O2 -> pyridoxal 5'-phosphate + H2O2 [Kazarinoff 1973]; 5'-homopyridoxine-phosphate + H2O + O2 -> homopyridoxal 5'-phosphate + H2O2 [Kazarinoff 1975]; 5'-methylpyridoxine-phosphate + H2O + O2 <=> ? [Kazarinoff 1975]
Substrates and products in Oryctolagus cuniculus: 5'-phospho-pyridoxal-O-carboxymethyloxime + H2O + O2 -> O-carboxymethylpyridoxal 5'-phosphate + hydroxylamine + H2O2 [Kazarinoff 1975]; 5'-phospho-pyridoxaloxime + H2O + O2 -> pyridoxal 5'-phosphate + hydroxylamine + H2O2 [Kazarinoff 1975]; 5'-phospho-pyridoxyl-4-aminobutyrate + H2O + O2 <=> pyridoxal 5'-phosphate + 4-aminobutyrate + H2O2 [Kazarinoff 1975]; 5'-phospho-pyridoxyl-5-aminovalerate + H2O + O2 -> pyridoxal 5'-phosphate + 5-aminovalerate + H2O2 [Kazarinoff 1975]; 5'-phospho-pyridoxyl-glycine + H2O + O2 -> pyridoxal 5'-phosphate + glycine + H2O2 [Kazarinoff 1975]; alpha-N-(5'-phospho-4'-pyridoxyl)-L-lysine + H2O + O2 <=> pyridoxal 5'-phosphate + L-lysine + H2O2 [Kazarinoff 1975]; alpha-N-(5'-phospho-4'-pyridoxyl)-ornithine + O2 + H2O -> pyridoxal 5'-phosphate + alpha-ornithine + H2O2 [Kazarinoff 1975]; N-(5'-phospho-4'-pyridoxyl)-benzylamine + H2O + O2 <=> pyridoxal 5'-phosphate + benzylamine + H2O2 [Kazarinoff 1975]; N-(5'-phospho-4'-pyridoxyl)-beta-L-alanine + H2O + O2 <=> pyridoxal 5'-phosphate + L-alanine + H2O2 [Kazarinoff 1975]; N-(5'-phospho-4'-pyridoxyl)-D-alanine + H2O + O2 <=> pyridoxal 5'-phosphate + D-alanine + H2O2 [Kazarinoff 1975]; N-(5'-phospho-4'-pyridoxyl)-D-alpha-aminobutyrate + H2O + O2 <=> pyridoxal 5'-phosphate + D-alpha-aminobutyrate + H2O2 [Kazarinoff 1975]; N-(5'-phospho-4'-pyridoxyl)-D-leucine + H2O + O2 <=> pyridoxal 5'-phosphate + D-leucine + H2O2 [Kazarinoff 1975]; N-(5'-phospho-4'-pyridoxyl)-D-tyrosine + H2O + O2 <=> pyridoxal 5'-phosphate + D-tyrosine + H2O2 [Kazarinoff 1975]; N-(5'-phospho-4'-pyridoxyl)-glycine + H2O + O2 <=> pyridoxal 5'-phosphate + glycine + H2O2 [Kazarinoff 1975]; N-(5'-phospho-4'-pyridoxyl)-L-alanine + H2O + O2 <=> pyridoxal 5'-phosphate + L-alanine + H2O2 [Kazarinoff 1975]; N-(5'-phospho-4'-pyridoxyl)-L-alpha-aminobutyrate + H2O + O2 <=> pyridoxal 5'-phosphate + L-alpha-aminobutyrate + H2O2 [Kazarinoff 1975]; N-(5'-phospho-4'-pyridoxyl)-L-leucine + H2O + O2 <=> pyridoxal 5'-phosphate + L-leucine + H2O2 [Kazarinoff 1975]; N-(5'-phospho-4'-pyridoxyl)-L-phenylalanine + H2O + O2 <=> pyridoxal 5'-phosphate + L-phenylalanine + H2O2 [Kazarinoff 1975]; N-(5'-phospho-4'-pyridoxyl)-L-serine + H2O + O2 <=> pyridoxal 5'-phosphate + L-serine + H2O2 [Kazarinoff 1975]; N-(5'-phospho-4'-pyridoxyl)-L-tryptophan + H2O + O2 <=> pyridoxal 5'-phosphate + L-tryptophan + H2O2 [Kazarinoff 1975]; N-(5'-phospho-4'-pyridoxyl)-L-tyrosine + H2O + O2 <=> pyridoxal 5'-phosphate + L-tyrosine + H2O2 [Kazarinoff 1975]
Substrates and products in Oryctolagus cuniculus: pyridoxal 5'-phosphate oxime + NH3 + H2O2 <=> ? [Kazarinoff 1975]; pyridoxal 5'-phosphate-carboxymethyloxime ester + NH3 + H2O2 <=> ? [Kazarinoff 1975]; pyridoxamine 5'-phosphate + H2O + O2 -> pyridoxal 5'-phosphate + NH3 + H2O2 (no oxidation of the unphosphorylated analogs of pyridoxamine phosphate, pyridoxine phosphate and N-(phosphopyridoxyl)amines) [Kazarinoff 1975]
Cofactors in Oryctolagus cuniculus: FMN (flavoprotein) [Bowers-Komro 1986, Wada 1961, Kazarinoff 1974, Kazarinoff 1975]; FAD (about 0.1% as active as FMN) [Wada 1961]; FMN [DePecol 1980]; FMN (bound, required) [Horiike 1979b]; specific for flavin-phosphate [Kazarinoff 1974]; FAD (inactive) [Kazarinoff 1975]; FAD (bound poorly to apoenzyme) [Merrill 1979]; FMN (binds 1 mol of FMN per mol of dimer) [Merrill 1979]; FMN (analogs modified at position 2, 3, 7, 8, 8alpha and at the ribityl side chain are all bound by the apoenzyme but less tightly than FMN) [Merrill 1979]
Metals and ions in Oryctolagus cuniculus: neutral salts, such as LiCl, KCl, NaCl, KBr, KI, and KSCN, both activate and denature the enzyme [Horiike 1979b]
Activators (+) in Oryctolagus cuniculus: 2-aminobutanoate (activation) [Wada 1961]; alanine (activation) [Wada 1961]; cysteine (activation) [Wada 1961]; Tris (activation) [Wada 1961]; valine (activation) [Wada 1961]; guanidine hydrochloride (500 mM, activation at low concentrations and brief periods of exposure, inactivation at higher concentrations and longer periods of exposure) [Horiike 1979b]; guanidine hydrochloride urea (both activates and denatures the enzyme) [Horiike 1979b]; Urea (2.0-2.5 M, rapid and reversible activation at low concentrations and brief periods of exposure, inactivation at higher concentrations and longer periods of exposure) [Horiike 1979b]; Urea (both activates and denatures the enzyme, rapid and reversible activation at 2.0-2.5 M urea) [Horiike 1979b]
Inhibitors (-) in Oryctolagus cuniculus: pyridoxal 5'-phosphate [Merrill 1986, Wada 1961, Merrill 1979, Merrill 1980]; 2,3-Butanedione (10 mM, complete inhibition after 50 min in borate buffer, inhibition is fully reversible upon removal of borate) [Choi 1981]; 2,4-pentandione (0.3 mM, approx. 90% inhibition of holoenzyme) [Choi 1981]; Phenylglyoxal (pyridoxal 5'-phosphate protects) [Choi 1981]; no substrate inhibition with pyridoxamine 5'-phosphate [Choi 1983]; pyridoxine 5'-phosphate (substrate inhibition) [Choi 1983]; 4-chloromercuribenzoate (0.1 mM, 90-95% inhibition) [Wada 1961]; 4-deoxypyridoxine 5'-phosphate (0.1 mM, 42% inhibition) [Wada 1961]; 4-Pyridoxic acid phosphate (0.1 mM, 33.5% inhibition) [Wada 1961]; Cu2+ (1 mM, 90-95% inhibition) [Wada 1961]; Hg2+ (1 mM, 90-95% inhibition) [Wada 1961]; pyridoxaloxime 5'-phosphate (0.2 mM, 80% inhibition) [Wada 1961]; diethyldicarbonate (1.2 mM, complete inactivation after 10 min, activity decrease of 60% can be restored by a 20 min incubation with 900 mM hydroxylamine, pyridoxal 5'-phosphate oxime protects from inactivation, inactivation is due to modification of histidine residues) [Horiike 1979a]; pyridoxaloxime 5'-phosphate [Horiike 1979a, Merrill 1979]; guanidine hydrochloride urea (both activates and denatures the enzyme) [Horiike 1979b]; pyridoxal 5'-phosphate (potent product inhibition) [Horiike 1979b]; Urea (both activates and denatures the enzyme, reversible inactivation above 2.5 M, half-time of inactivation is 46 min at 2 M and 37°C) [Horiike 1979b]; pyridoxal 5'-phosphate (competitive inhibition; competitive product inhibition, overview) [Merrill 1978]; 4-deoxypyridoxine 5'-phosphate [Merrill 1979]; pyridoxal 5'-phosphate oxime [Merrill 1979]
Ki in Oryctolagus cuniculus: 0.05 mM for pyridoxine 5'-phosphate [Choi 1983]; inhibition kinetics of urea, guanidinium hydrochloride, and neutral salts such as LiCl, KCl, NaCl, KBr, KI, and KSCN [Horiike 1979b]; 0.019 mM for pyridoxal 5'-phosphate (pH 8.0, 37°C) [Horiike 1979b]; 0.025 mM for pyridoxal 5'-phosphate (pH 8.0, 37°C, in presence of 1 M urea) [Horiike 1979b]; 0.044 mM for pyridoxal 5'-phosphate (pH 8.0, 37°C, in presence of 2 M urea) [Horiike 1979b]; 0.003 mM for pyridoxal 5'-phosphate (pure enzyme in 200 mM potassium phosphate pH 7.0 or enzyme activity in liver homogenate, substrate pyridoxamine 5' phosphate or pyridoxine 5'-phosphate) [Merrill 1978]; 0.003 mM for pyridoxal 5'-phosphate (pH 8.0, 37°C) [Merrill 1978]; 0.0018 mM for 4'-deoxypyridoxine-5'-phosphate [Merrill 1979]; 0.002 mM for pyridoxal 5'-phosphate oxime [Merrill 1979]; 0.003 mM for pyridoxal 5'-phosphate [Merrill 1979, Merrill 1980]
KM in Oryctolagus cuniculus: 0.0036 mM for pyridoxamine 5'-phosphate [Choi 1983]; 0.0082 mM for pyridoxine 5'-phosphate [Choi 1983]; 0.085 mM for O2 (cosubstrate pyridoxamine 5'-phosphate) [Choi 1983]; 0.182 mM for O2 (cosubstrate pyridoxine 5'-phosphate) [Choi 1983]; 0.000031 mM for FMN [Wada 1961]; 0.0031 mM for pyridoxine 5'-phosphate [Wada 1961]; 0.14 mM for pyridoxamine 5'-phosphate [Wada 1961]; 0.013 mM for pyridoxamine 5'-phosphate [Gregory III 1980]; 0.02 mM for pyridoxine 5'-phosphate [Gregory III 1980]; 0.065 mM for N2-acetyl-N6-(5'-phospho-pyridoxyl)-L-lysine [Gregory III 1980]; 0.008 mM for N-(5'-phospho-4'-pyridoxyl)-N'-(1-naphthyl)ethylenediamine [DePecol 1980]; steady-state kinetics [Horiike 1979b]; 0.0112 mM for pyridoxamine 5'-phosphate [Horiike 1979b]; 0.0112 mM for pyridoxamine 5'-phosphate (pH 8.0, 37°C) [Horiike 1979b]; 0.0187 mM for pyridoxamine 5'-phosphate (in the presence of 1 M urea) [Horiike 1979b]; 0.0187 mM for pyridoxamine 5'-phosphate (pH 8.0, 37°C, in presence of 1 M urea) [Horiike 1979b]; 0.0238 mM for pyridoxine 5'-phosphate [Horiike 1979b]; 0.0238 mM for pyridoxine 5'-phosphate (pH 8.0, 37°C) [Horiike 1979b]; 0.0417 mM for pyridoxamine 5'-phosphate (in the presence of 2 M urea) [Horiike 1979b]; 0.0417 mM for pyridoxamine 5'-phosphate (pH 8.0, 37°C, in presence of 2 M urea) [Horiike 1979b]; 0.0667 mM for pyridoxine 5'-phosphate (in the presence of 2 M urea) [Horiike 1979b]; 0.0667 mM for pyridoxine 5'-phosphate (pH 8.0, 37°C, in presence of 2 M urea) [Horiike 1979b]; 0.011 mM for pyridoxamine 5'-phosphate (enzyme activity in liver homogenate) [Merrill 1978]; 0.015 mM for pyridoxamine 5'-phosphate (enzyme activity in cytosol) [Merrill 1978]; 0.016 mM for pyridoxine 5'-phosphate (pure enzyme in 200 mM potassium phosphate pH 7.0) [Merrill 1978]; 0.016 mM for pyridoxine 5'-phosphate (pH 7.0, 37°C) [Merrill 1978]; 0.017 mM for pyridoxine 5'-phosphate (enzyme activity in cytosol) [Merrill 1978]; 0.017 mM for pyridoxine 5'-phosphate (enzyme activity in liver homogenate) [Merrill 1978]; 0.018 mM for pyridoxamine 5'-phosphate (pH 8.0, 37°C) [Merrill 1978]; 0.024 mM for pyridoxamine 5'-phosphate (pure enzyme in 200 mM potassium phosphate pH 7.0) [Merrill 1978]; 0.024 mM for pyridoxamine 5'-phosphate (pH 7.0, 37°C) [Merrill 1978]; 0.025 mM for pyridoxine 5'-phosphate (pH 8.0, 37°C) [Merrill 1978]; 0.0013 mM for pyridoxamine 5'-phosphate (pH 8.0) [Kazarinoff 1973]; 0.0059 mM for 5'-methylpyridoxine-phosphate [Kazarinoff 1975]; 0.0059 mM for 5'-homopyridoxine-phosphate [Kazarinoff 1975]
KM in Oryctolagus cuniculus: 0.01 mM for pyridoxamine 5'-phosphate [Kazarinoff 1975]; 0.021 mM for pyridoxal 5'-phosphate oxime [Kazarinoff 1975]; 0.021 mM for 5'-phospho-pyridoxaloxime [Kazarinoff 1975]; 0.025 mM for 5'-phospho-pyridoxal-O-carboxymethyloxime [Kazarinoff 1975]; 0.025 mM for pyridoxal 5'-phosphate-carboxymethyloxime ester [Kazarinoff 1975]; 0.03 mM for 5'-phospho-pyridoxyl-5-aminovalerate [Kazarinoff 1975]; 0.03 mM for 5'-phospho-pyridoxyl-4-aminobutyrate [Kazarinoff 1975]; 0.031 mM for 5'-methylpyridoxine-phosphate [Kazarinoff 1975]; 0.031 mM for N-(5'-phospho-4'-pyridoxyl)-L-tyrosine [Kazarinoff 1975]; 0.033 mM for N-(5'-phospho-4'-pyridoxyl)-benzylamine [Kazarinoff 1975]; 0.068 mM for N-(5'-phospho-4'-pyridoxyl)-glycine [Kazarinoff 1975]; 0.075 mM for N-(5'-phospho-4'-pyridoxyl)-L-leucine [Kazarinoff 1975]; 0.091 mM for N-(5'-phospho-4'-pyridoxyl)-L-alpha-aminobutyrate [Kazarinoff 1975]; 0.095 mM for N-(5'-phospho-4'-pyridoxyl)-L-phenylalanine [Kazarinoff 1975]; 0.11 mM for N-(5'-phospho-4'-pyridoxyl)-beta-L-alanine [Kazarinoff 1975]; 0.12 mM for N-(5'-phospho-4'-pyridoxyl)-L-tryptophan [Kazarinoff 1975]; 0.125 mM for N-(5'-phospho-4'-pyridoxyl)-D-leucine [Kazarinoff 1975]; 0.13 mM for N-(5'-phospho-4'-pyridoxyl)-L-serine [Kazarinoff 1975]; 0.2 mM for alpha-N-(5'-phospho-4'-pyridoxyl)-L-lysine [Kazarinoff 1975]; 0.22 mM for N-(5'-phospho-4'-pyridoxyl)-L-alanine [Kazarinoff 1975]; 0.29 mM for N-(5'-phospho-4'-pyridoxyl)-D-alpha-aminobutyrate [Kazarinoff 1975]; 0.4 mM for N10-(5'-phospho-4'-pyridoxyl)-1,10-diaminodecane [Kazarinoff 1975]; 0.53 mM for alpha-N-(5'-phospho-4'-pyridoxyl)-ornithine [Kazarinoff 1975]; 0.77 mM for N-(5'-phospho-4'-pyridoxyl)-D-alanine [Kazarinoff 1975]; 1.6 mM for N-(5'-phospho-4'-pyridoxyl)-D-tyrosine [Kazarinoff 1975]
kcat in Oryctolagus cuniculus: 0.103 s-1 for pyridoxamine 5'-phosphate [Choi 1983]; 0.7 s-1 for pyridoxine 5'-phosphate [Choi 1983]
Specific activity in Oryctolagus cuniculus: 0.3 µmol/min/mg [Bowers-Komro 1986]; 0.432 µmol/min/mg [Wada 1961]; 0.156 µmol/min/mg [Kazarinoff 1973]; 0.157 µmol/min/mg (purified enzyme) [Kazarinoff 1973]; 0.41 µmol/min/mg [Merrill 1979]
Localisation in Oryctolagus cuniculus: cytosol [DePecol 1980]; entirely present in 105000 x g supernatant fluid [Guerrieri 1974]
Source tissue in Oryctolagus cuniculus: liver [Bowers-Komro 1986, Wada 1961, Gregory III 1980, DePecol 1980, Horiike 1979a, Horiike 1979b, Merrill 1978, Guerrieri 1974, Kazarinoff 1973, Kazarinoff 1975]
Subunits in Oryctolagus cuniculus: monomer (1 * 27000-28000, denaturing gel filtration) [Horiike 1979b]; dimer (2 * 27000, SDS-PAGE) [Kazarinoff 1975, Merrill 1979]
Molecular weight in Oryctolagus cuniculus: 27000-28000 Da (gel filtration) [Horiike 1979b]; 27000 Da (2 * 27000, SDS-PAGE) [Kazarinoff 1975, Merrill 1979]; 55000 Da (gel filtration) [Kazarinoff 1975]
pH optimum in Oryctolagus cuniculus: 9-10 (pyridoxine 5'-phosphate, pyridoxamine 5'-phosphate) [Wada 1961]; 8 (assay at) [DePecol 1980, Horiike 1979b, Kazarinoff 1973]; 7-8 (assay at) [Merrill 1978]
Temperature optimum in Oryctolagus cuniculus: 37 °C (asssay at) [DePecol 1980]; 37 °C (assay at) [Horiike 1979b, Merrill 1978]
Stability in Oryctolagus cuniculus: repeated thawing and refreezing: denaturation [Kazarinoff 1975, Merrill 1979]; bovine serum albumin stabilizes enzyme in dilute solution [Merrill 1979]
Storage in Oryctolagus cuniculus: -80°C [Bowers-Komro 1986]; -20°C, 18 months, over 80% of activity remains, apo- and holoenzyme [Kazarinoff 1975]; -20°C, 4 years stable, shell-frozen apo- and holoenzyme [Merrill 1979]
Purification in Oryctolagus cuniculus: acid treatment, ammonium sulfate, DEAE-Sephadex, Sephadex G-100, phosphopyridoxal-Sepharose [Bowers-Komro 1986]; partial [Wada 1961]; native enzyme from liver [Horiike 1979b, Merrill 1978]; native enzyme 556fold from liver by acid and ethanol precipitations, anion exchange chromatography, gel filtration, and calcium phosphate gel chromatography [Kazarinoff 1973]
Renaturation in Oryctolagus cuniculus: urea both activates and denatures the enzyme, reversible inactivation above 2.5 M, half-time of inactivation is 46 min at 2 M and 37°C [Horiike 1979b]
Reaction and mechanism in Escherichia coli: pyridoxamine 5'-phosphate + H2O + O2 = pyridoxal 5'-phosphate + NH3 + H2O2 (enzyme is specific for removal of the pro-R hydrogen atom from the prochiral C4' carbon atom of pyridoxamine 5'-phosphate, hydride ion mechanism is suggested) [Di Salvo 2002]; pyridoxamine 5'-phosphate + H2O + O2 = pyridoxal 5'-phosphate + NH3 + H2O2 (reaction mechanism, the oxidation involves a stereospecific hydride-ion transfer between C4' of pyridoxal 5'-phosphate and N5 of FMN, structure-function relationship, substrate binding and active site structure) [Safo 2005]; pyridoxine 5'-phosphate + O2 = pyridoxal 5'-phosphate + H2O2 (reaction mechanism, the oxidation involves a stereospecific hydride-ion transfer between C4' of pyridoxal 5'-phosphate and N5 of FMN, structure-function relationship, substrate binding and active site structure) [Safo 2005]
Natural substrates and products in Escherichia coli: pyridoxamine 5'-phosphate + H2O + O2 -> pyridoxal 5'-phosphate + NH3 + H2O2 (terminal step in de novo biosynthesis of pyridoxal 5'-phosphate) [di Salvo 2003]; pyridoxine 5'-phosphate + H2O + O2 -> pyridoxal 5'-phosphate + H2O2 (terminal step in de novo biosynthesis of pyridoxal 5'-phosphate) [di Salvo 2003]; pyridoxamine 5'-phosphate + FMN + H2O + 2 H+ -> pyridoxal 5'-phosphate + FMNH2 + NH3 [Safo 2005]; pyridoxine 5'-phosphate + FMN -> pyridoxal 5'-phosphate + FMNH2 [Safo 2005]; pyridoxamine 5'-phosphate + H2O + O2 -> pyridoxal 5'-phosphate + NH3 + H2O2 [di Salvo 2011]; pyridoxine 5'-phosphate + H2O + O2 -> pyridoxal 5'-phosphate + H2O2 (preferred substrate) [di Salvo 2011]; pyridoxine 5'-phosphate + O2 -> pyridoxal 5'-phosphate + H2O2 [Gu 2017, Barile 2021]; pyridoxine 5'-phosphate + O2 -> pyridoxal 5'-phosphate + H2O2 (the enzyme catalyzes the last step is pyridoxine 5'-phosphate oxidation to pyridoxal 5'-phosphate. The enzyme plays a pivotal role in controlling intracellular homeostasis and bioavailability of pyridoxal 5'-phosphate) [Barile 2019]
Substrates and products in Escherichia coli: pyridoxamine 5'-phosphate + H2O + O2 -> pyridoxal 5'-phosphate + NH3 + H2O2 [Pflug 1983, Zhao 1995, Notheis 1995, Di Salvo 1998, Di Salvo 2002]; pyridoxamine 5'-phosphate + H2O + O2 -> pyridoxal 5'-phosphate + NH3 + H2O2 (the enzyme prefers pyridoxine 5'-phosphate over pyridoxamine 5'-phosphate) [di Salvo 2003]; pyridoxine 5'-phosphate + H2O + O2 -> pyridoxal 5'-phosphate + H2O2 (the enzyme prefers pyridoxine 5'-phosphate over pyridoxamine 5'-phosphate) [di Salvo 2003]; pyridoxine 5'-phosphate + O2 -> pyridoxal 5'-phosphate + H2O2 [Barile 2019]
Cofactors in Escherichia coli: FMN (2 molecules of FMN bound per homodimer) [Di Salvo 1998]; FMN (two molecules of FMN are noncovalently bound to the dimeric form of oxidase) [di Salvo 2003]; FMN [Safo 2005, Gu 2017]; FMN (dependent on) [di Salvo 2011]; FMN (FMN-dependent enzyme) [Barile 2019, Barile 2021]
Inhibitors (-) in Escherichia coli: 4-deoxypyridoxine 5'-phosphate (competitive inhibition) [Zhao 1995]; pyridoxal 5'-phosphate (competitive inhibition) [Zhao 1995]; pyridoxal 5'-phosphate [Notheis 1995, di Salvo 2003]; pyridoxamine 5'-phosphate shows no substrate inhibition [di Salvo 2003]; pyridoxine 5'-phosphate (substrate inhibition) [di Salvo 2003]; pyridoxal 5'-phosphate (competitive inhibitor) [di Salvo 2011]; pyridoxal 5'-phosphate (product inhibition is of a mixed-type nature and results from binding of this vitamer at an allosteric site) [Barile 2019]; pyridoxal 5'-phosphate (the enzyme undergoes an allosteric feedback inhibition by pyridoxal 5'-phosphate (PLP) caused by a strong allosteric coupling between PLP binding at the allosteric site and substrate binding at the active site. One PLP molecule is bound at the allosteric site of one monomer) [Barile 2021]
Ki in Escherichia coli: 0.008 mM for pyridoxal 5'-phosphate [Zhao 1995, Notheis 1995, di Salvo 2003]; 0.105 mM for 4'-deoxypyridoxine-5'-phosphate [Zhao 1995]; 0.05 mM for pyridoxine 5'-phosphate (substrate inhibition) [di Salvo 2003]; 0.008 mM for pyridoxal 5'-phosphate (pH and temperature not specified in the publication) [di Salvo 2011]
KM in Escherichia coli: 0.002 mM for pyridoxine 5'-phosphate (recombinant enzyme) [Zhao 1995]; 0.105 mM for pyridoxamine 5'-phosphate (recombinant enzyme) [Zhao 1995]; 0.368 mM for pyridoxal 5'-phosphate (recombinant enzyme after cleavage from fusion protein) [Notheis 1995]; 0.4 mM for pyridoxamine 5'-phosphate (recombinant enzyme after cleavage from fusion protein) [Notheis 1995]; 0.002 mM for pyridoxine 5'-phosphate [Di Salvo 1998]; 0.0003 mM for pyridoxine 5'-phosphate [Di Salvo 2002]; 0.0003 mM for pyridoxine 5'-phosphate (H199N mutant enzyme) [Di Salvo 2002]; 0.001 mM for pyridoxine 5'-phosphate (D49A and Y17F mutant enzyme) [Di Salvo 2002]; 0.002 mM for pyridoxine 5'-phosphate (R14E mutant enzyme) [Di Salvo 2002]; 0.0026 mM for pyridoxine 5'-phosphate (R14M mutant enzyme) [Di Salvo 2002]; 0.07 mM for pyridoxine 5'-phosphate (H199A mutant enzyme) [Di Salvo 2002]; 0.09 mM for pyridoxine 5'-phosphate (R197M mutant enzyme) [Di Salvo 2002]; 2.4 mM for pyridoxine 5'-phosphate (R197M mutant enzyme) [Di Salvo 2002]; KM-values of mutant enzymes H199A, H199N, R197E, R197M, Y17F, R14E, R14M [di Salvo 2003]; 0.002 mM for pyridoxine 5'-phosphate (pH 8.5, 37°C) [di Salvo 2003]; 0.105 mM for pyridoxamine 5'-phosphate [di Salvo 2003]; 0.18 mM for O2 [di Salvo 2003]; 0.037 mM for pyridoxine 5'-phosphate (wild type enzyme, at pH 8.0 and 37°C) [Gu 2017]; 0.113 mM for pyridoxine 5'-phosphate (mutant enzyme K72P, at pH 8.0 and 37°C) [Gu 2017]; 0.219 mM for pyridoxine 5'-phosphate (mutant enzyme K72R, at pH 8.0 and 37°C) [Gu 2017]; 0.625 mM for pyridoxine 5'-phosphate (mutant enzyme K72A, at pH 8.0 and 37°C) [Gu 2017]; 0.946 mM for pyridoxine 5'-phosphate (mutant enzyme K72Q, at pH 8.0 and 37°C) [Gu 2017]; 0.0016 mM for pyridoxine 5'-phosphate (pH 7.6, 37°C, wild-type enzyme) [Barile 2021]; 0.0017 mM for pyridoxine 5'-phosphate (pH 7.6, 37°C, mutant enzyme R23L) [Barile 2021]; 0.0021 mM for pyridoxine 5'-phosphate (pH 7.6, 37°C, mutant enzyme R23L/R24L) [Barile 2021]; 0.0024 mM for pyridoxine 5'-phosphate (pH 7.6, 37°C, mutant enzyme K145A/F177A) [Barile 2021]; 0.0026 mM for pyridoxine 5'-phosphate (pH 7.6, 37°C, mutant enzyme R215L) [Barile 2021]; 0.0031 mM for pyridoxine 5'-phosphate (pH 7.6, 37°C, mutant enzyme N84W/K145A/F177A) [Barile 2021]; 0.0032 mM for pyridoxine 5'-phosphate (pH 7.6, 37°C, mutant enzyme N84A/K145A/F177A) [Barile 2021]; 0.0032 mM for pyridoxine 5'-phosphate (pH 7.6, 37°C, mutant enzyme R23L/R215L) [Barile 2021]; 0.0034 mM for pyridoxine 5'-phosphate (pH 7.6, 37°C, mutant enzyme R23L/R24L/R215L) [Barile 2021]

Enzyme: EC 1.4.3.5: pyridoxal 5'-phosphate synthase.
Class: Oxidoreductases > Acting on the CH-NH2 group of donors > With oxygen as acceptor
Synonyms: ePNPOx, FprA protein, oxidase, pyridoxamine phosphate, Pdx1, PDX3, PdxH, PMP oxidase, PNP oxidase, PNP/PMP oxidase, PNPO, PNPOx, PPOX, pyridox(am)ine 5'-phosphate oxidase, pyridoxal 5'-phosphate synthase, pyridoxal 5'-phosphate synthetic enzyme, pyridoxamine (pyridoxine) 5'-phosphate oxidase, pyridoxamine (pyridoxine) 5-phosphate:O2 oxidoreductase (deaminating), pyridoxamine 5'-phosphate oxidase, pyridoxamine phosphate oxidase, pyridoxamine-5-phosphate oxidase, pyridoxamine-phosphate oxidase, pyridoxaminephosphate oxidase (EC 1.4.3.5: deaminating), pyridoxinamine 5'-phosphate oxidase, pyridoxine (pyridoxamine) 5 '-phosphate oxidase, pyridoxine (pyridoxamine) 5'-phosphate oxidase, pyridoxine (pyridoxamine) phosphate oxidase, pyridoxine 5'-phosphate oxidase, pyridoxine 5'-phosphate oxidase`, pyridoxine 5-phosphate oxidase, pyridoxine phosphate oxidase, pyridoxine-5'-phosphate oxidase, pyridoxine/pyridoxamine 5'-phosphate oxidase, pyridoxine/pyridoxamine phosphate oxidase, sgll, Sgll/PNPO, Ylr456w, Ypr172w
KEGG pathways: Microbial metabolism in diverse environments; Tryptophan metabolism; Vitamin B6 metabolism
MetaCyc pathways: 4-amino-2-methyl-5-diphosphomethylpyrimidine biosynthesis II; L-tryptophan degradation VI (via tryptamine); L-tryptophan degradation X (mammalian, via tryptamine); pyridoxal 5'-phosphate biosynthesis I; pyridoxal 5'-phosphate salvage I; pyridoxal 5'-phosphate salvage II (plants); vitamin B6 degradation I
BRENDA pathways: tryptophan metabolism; vitamin B6 metabolism
Protein in Oryctolagus cuniculus: studied in [Merrill 1986, Bowers-Komro 1986, Choi 1981, Bowers-Komro 1985, Choi 1983, Wada 1961, Gregory III 1980, DePecol 1980, Horiike 1979a, Horiike 1979b, Merrill 1978, Guerrieri 1974, Kazarinoff 1974, Kazarinoff 1973, Kazarinoff 1975, Merrill 1979, Merrill 1980]
Names used in Oryctolagus cuniculus: pyridoxamine (pyridoxine) 5'-phosphate oxidase [DePecol 1980, Horiike 1979b, Merrill 1978, Kazarinoff 1973]; pyridoxamine (pyridoxine) 5-phosphate:O2 oxidoreductase (deaminating) [DePecol 1980]
Protein in Escherichia coli: B, K12 [Pflug 1983]; studied in [Zhao 1995, Notheis 1995, Di Salvo 1998, di Salvo 2003, di Salvo 2011, Gu 2017, Barile 2019]; pdxH (P0AFI7) [Di Salvo 2002, Safo 2005, Barile 2021]

References:
[Merrill 1986] Merrill, A.H.; Wang, E. Highly sensitive methods for assaying the enzymes of vitamin B6 metabolism (1986), Methods Enzymol., 122, 110-115.
[Bowers-Komro 1986] Bowers-Komro, D.M.; Hagen, T.M.; McCormick, D.B. Modified purification of pyridoxamine (pyridoxine) 5-phosphate oxidase from rabbit liver by 5-phosphopyridoxyl affinity chromatography (1986), Methods Enzymol., 122, 116-120.
[Choi 1981] Choi, J.D.; McCormick, D.B. Roles of arginyl residues in pyridoxamine-5-phosphate oxidase from rabbit liver (1981), Biochemistry, 20, 5722-5728.
[Bowers-Komro 1985] Bowers-Komro, D.M.; McCormick, D.B. Pyridoxamine-5-phosphate oxidase exhibits no specificity in prochiral hydrogen abstraction from substrate (1985), J. Biol. Chem., 260, 9580-9582.
[Pflug 1983] Pflug, W.; Lingens, F. Occurrence of pydixaminephosphate oxidase and pyridoxal kinase in Gram-negative and Gram-positive bacteria (1983), Hoppe-Seyler's Z. Physiol. Chem., 364, 1627-1630.
[Choi 1983] Choi, J.D.; Bowers-Komro, M.; Davis, M.D.; Edmondson, D.E.; McCormick, D.B. Kinetic properties of pyridoxamine (pyridoxine)-5-phosphate oxidase from rabbit liver (1983), J. Biol. Chem., 258, 840-845.
[Wada 1961] Wada, H.; Snell, E.E. The enzymatic oxidation of pyridoxine and pyridoxamine phosphates (1961), J. Biol. Chem., 236, 2089-2095.
[Gregory III 1980] Gregory III, J.F. Effects of epsilon-pyridoxyllysine and related compounds on liver and brain pyridoxal kinase and liver pyridoxamine (pyridoxine) 5-phosphate oxidase (1980), J. Biol. Chem., 255, 2355-2359.
[DePecol 1980] DePecol, M.E.; McCormick, D.B. Syntheses, properties, and use of fluorescent N-(5-phospho-4-pyridoxyl)amines in assay of pyridoxamine (pyridoxine) 5-phosphate oxidase (1980), Anal. Biochem., 101, 435-441.
[Horiike 1979a] Horiike, K.; Tsuge, H.; McCormick, D.B. Evidence for an essential histidyl residue at the active site of pyridoxamine (pyridoxine)-5-phosphate oxidase from rabbit liver (1979), J. Biol. Chem., 254, 6638-6643.
[Horiike 1979b] Horiike, K.; Merrill, A.H.; McCormick, D.B. Activation and inactivation of rabbit liver pyridoxamine (pyridoxine) 5-phosphate oxidase activity by urea and other solutes (1979), Arch. Biochem. Biophys., 195, 325-335.
[Merrill 1978] Merrill, A.H.; Horiike, K.; McCormick, D.B. Evidence for the regulation of pyridoxal 5-phosphate formation in liver by pyridoxamine (pyridoxine) 5 -phosphate oxidase (1978), Biochem. Biophys. Res. Commun., 83, 984-990.
[Guerrieri 1974] Guerrieri, P. Intracellular localization of pyridoxamine-5-phosphate oxidase in rabbit liver (1974), FEBS Lett., 41, 11-13.
[Kazarinoff 1974] Kazarinoff, M.N.; McCormick, D.B. Specificity of pyridoxine (pyridoxamine) 5-phosphate oxidase for flavin-phosphates (1974), Biochim. Biophys. Acta, 359, 282-287.
[Kazarinoff 1973] Kazarinoff, M.N.; McCormick, D.B. N-(5-phospho-4-pyridoxyl)amines as substrates for pyridoxine (pyridoxamine) 5-phosphate oxidase (1973), Biochem. Biophys. Res. Commun., 52, 440-446.
[Kazarinoff 1975] Kazarinoff, M.N.; McCormick, D.B. Rabbit liver pyridoxamine (pyridoxine) 5-phosphate oxidase. Purification and properties (1975), J. Biol. Chem., 250, 3436-3442.
[Merrill 1979] Merrill, A.H.; Kazarinoff, M.N.; Tsuge, H.; Horiike, K.; McCormick, D.B.; Methods Enzymol. 62, 568-574 (1979) Pyridoxamine (pyridoxine) 5-phosphate oxidase from rabbit liver
[Merrill 1980] Merrill, A.H.; Korytnyk, W.; Horiike, K.; Mccormick, D.B. Spectroscopic studies of complexes between pyridoxamine (pyridoxine)-5'-phosphate oxidase and pyridoxyl 5'-phosphate compounds differing at position 4' (1980), Biochim. Biophys. Acta, 626, 57-63.
[Zhao 1995] Zhao, G.; Winkler, M.E. Kinetic limitation and cellular amount of pyridoxine (pyridoxamine) 5'-phosphate oxidase of Escherichia coli K-12 (1995), J. Bacteriol., 177, 883-891.
[Notheis 1995] Notheis, C.; Drewke, C.; Leistner, E. Purification and characterization of the pyridoxol-5'-phosphate:oxygen oxidoreductase (deaminating) from Escherichia coli (1995), Biochim. Biophys. Acta, 1247, 265-271.
[Di Salvo 1998] Di Salvo, M.; Yang, E.; Zhao, G.; Winkler, M.E.; Schirch, V. Expression, purification, and characterization of recombinant Escherichia coli pyridoxine 5'-phosphate oxidase (1998), Protein Expr. Purif., 13, 349-356.
[Di Salvo 2002] Di Salvo, M.L.; Ko, T.P.; Musayev, F.N.; Raboni, S.; Schirch, V.; Safo, M.K. Active site structure and stereospecificity of Escherichia coli pyridoxine-5'-phosphate oxidase (2002), J. Mol. Biol., 315, 385-397.
[di Salvo 2003] di Salvo, M.L.; Safo, M.K.; Musayev, F.N.; Bossa, F.; Schirch, V. Structure and mechanism of Escherichia coli pyridoxine 5'-phosphate oxidase (2003), Biochim. Biophys. Acta, 1647, 76-82.
[Safo 2005] Safo, M.K.; Musayev, F.N.; Schirch, V. Structure of Escherichia coli pyridoxine 5-phosphate oxidase in a tetragonal crystal form: insights into the mechanistic pathway of the enzyme (2005), Acta Crystallogr. Sect. D, 61, 599-604.
[di Salvo 2011] di Salvo, M.L.; Contestabile, R.; Safo, M.K. Vitamin B6 salvage enzymes: mechanism, structure and regulation (2011), Biochim. Biophys. Acta, 1814, 1597-1608.
[Gu 2017] Gu, J.; Chen, Y.; Guo, H.; Sun, M.; Yang, M.; Wang, X.; Zhang, X.; Deng, J. Lysine acetylation regulates the activity of Escherichia coli pyridoxine 5'-phosphate oxidase (2017), Acta Biochim. Biophys. Sin., 49, 186-192 .
[Barile 2019] Barile, A.; Tramonti, A.; di Salvo, M.L.; Nogues, I.; Nardella, C.; Malatesta, F.; Contestabile, R. Allosteric feedback inhibition of pyridoxine 5-phosphate oxidase from Escherichia coli (2019), J. Biol. Chem., 294, 15593-15603 .
[Barile 2021] Barile, A.; Battista, T.; Fiorillo, A.; di Salvo, M.; Malatesta, F.; Tramonti, A.; Ilari, A.; Contestabile, R. Identification and characterization of the pyridoxal 5-phosphate allosteric site in Escherichia coli pyridoxine 5-phosphate oxidase (2021), J. Biol. Chem., 296, 100795 .